A biosynthetic gene cluster
Organism: Aspergillus clavatus NRRL 1 (NCBI taxon 344612)
Biosynthetic class: terpene
Locus: AAKD03000003.1, positions 1301631-1315929. Evidence linking the locus to the compound: Heterologous expression
Annotation: completeness unknown, quality questionable, entry retired (Missing gene annotations).

References: PMID 27116000, doi:10.1021/ol303408a

This cluster makes ophiobolin C, zizanin-A (MIBiG BGC0002184).

Compounds
ophiobolin C: SMILES C[C@@H](CCC=C(C)C)[C@H]1CC[C@]2([C@H]1C/C=C(\[C@@H]3[C@H](C2)[C@](CC3=O)(C)O)/C=O)C; database ids pubchem:11234566, chembl:CHEMBL469855
zizanin-A: SMILES CC(C)CCC[C@H](C)[C@H]1CC[C@]2(C)C[C@H]3[C@H](C(=O)C[C@@]3(C)O)[C@@H](C=O)CC[C@@H]12; database ids npatlas:NPA033026